UMP biosynthesis via salvage pathway in Kineococcus radiotolerans (strain ATCC BAA-149 / DSM 14245 / SRS30216)

Class: Pyrimidine metabolism

Sub-pathway: UMP from uracil
Step 1 of 1: Uracil phosphoribosyltransferase, gene upp (Krad_0471), UniProt A6W572, EC 2.4.2.9
  UMP + diphosphate = 5-phospho-alpha-D-ribose 1-diphosphate + uracil [RHEA:13017]
  Cofactors: Mg(2+)
  Regulation: Allosterically activated by GTP.
  Function: Catalyzes the conversion of uracil and 5-phospho-alpha-D-ribose 1-diphosphate (PRPP) to UMP and diphosphate.
  Evidence for the pathway: by sequence model
